Text mining of the figure suggests these Homo sapiens genes: DDX27, DDX39B, DDX56, DDX46, LGR5, CD44, EPCAM, FUT3, WEE1, STUB1, CDK6, CCND1, SMAD2, ZEB1

Caption: The Role of DEAD-Box Helicases in Colorectal Cancer: DDX27: DDX27 promotes the gene expression of known CSC markers (CD44, CD133, EpCAM, LGR5), stabilizing the self-renewal phenotype of CRC cells and contributing to tumor initiation and development. DDX39B: DDX39B protein directly binds to the first exon of CCND1/CDK6 and upregulates their expression by assisting in their splicing and export, thereby promoting the G1/S phase transition in CRC cells and enhancing CRC proliferation. DDX39B also binds to the splicing site of FUT3 pre-mRNA, significantly increasing the mature FUT3 mRNA. Furthermore, as part of the mRNA export complex (EJC or TREX complex), DDX39B binds to the first exon of FUT3 mRNA, promoting its export. High expression of FUT3 facilitates the fucosylation of TGFβR-I, activating the TGFβ/SMAD2 signaling pathway, and upregulating the expression of MMPs and EMT transcription factors (Snail, Slug, ZEB1), driving epithelial-mesenchymal transition and advancing CRC progression. Additionally, DDX39B directly interacts with the N-terminus of PKM2 and enhances its stability by competitively inhibiting Stub1-mediated ubiquitination and degradation of PKM2. DDX39B recruits importin α5, forming a complex with PKM2 and importin α5 to accelerate PKM2 translocation to the nucleus. Nuclear PKM2 then functions as a protein kinase and transcriptional co-activator, activating the Warburg effect in colorectal cancer, regulating the expression of oncogenes and metabolic genes, and promoting tumor progression. DDX46: DDX46 mediates the reduction of apoptosis markers caspase-3 and PARP-1, decreasing apoptosis in CRC cells, while promoting the G0/G1 phase transition in CRC cells, thereby enhancing cell proliferation. DDX56: DDX56 selectively splices the tumor-suppressing gene WEE1, leading to an increase in WEE1 mRNA with abnormal intron retention. Conversely, the amount of intronless WEE1, a key component of the normal G2-M cell cycle checkpoint, is reduced, diminishing its role in preventing mitosis upon DNA damage in cells. This promotes CRC cell cycle progression and cell proliferation
Paper: DEAD-box helicase family proteins: emerging targets in digestive system cancers and advances in targeted drug development. Xiaochao Ma, et al. J Transl Med. 2024;22(NA). PMC11662784, F5
Pathway figure: DEAD-Box Helicases in Colorectal Cancer: DDX27: DDX27 promotes the gene expression of known CSC markers (CD44, CD133, EpCAM, LGR5), stabilizing the self-renewal phenotype of CRC cells and contributing to tumor initiation and development
